Fibrinogen
Type: complex
Organism: Homo sapiens
Identifier: SIGNOR-C311
Members: FGA, FGB, FGG

Curated causal relations that act on it:
- F2 (Prothrombin) up-regulates the activity of Fibrinogen (complex) by cleavage.
  Evidence (PMID 29880919; Homo sapiens, blood plasma): Thrombin is a key enzyme in the pathway and cleaves fibrinogen to fibrin, which spontaneously forms the insoluble polymer that is the basis for the haemostatic plug.
- FGA (Fibrinogen alpha chain) is a component of Fibrinogen (complex).
  Evidence (PMID 25427968; in vitro): Fibrinogen is a plasma glycoprotein mainly synthesised by hepatocytes and circulating as a 340-kDa hexamer consisting of two sets of three different polypeptide chains (Aalpha, Bbeta, and gamma, encoded by the FGA, FGB, and FGG gene, respectively).
- FGB (Fibrinogen beta chain) is a component of Fibrinogen (complex).
  Evidence (PMID 25427968; in vitro): Fibrinogen is a plasma glycoprotein mainly synthesised by hepatocytes and circulating as a 340-kDa hexamer consisting of two sets of three different polypeptide chains (Aalpha, Bbeta, and gamma, encoded by the FGA, FGB, and FGG gene, respectively).
- FGG (Fibrinogen gamma chain) is a component of Fibrinogen (complex).
  Evidence (PMID 25427968; in vitro): Fibrinogen is a plasma glycoprotein mainly synthesised by hepatocytes and circulating as a 340-kDa hexamer consisting of two sets of three different polypeptide chains (Aalpha, Bbeta, and gamma, encoded by the FGA, FGB, and FGG gene, respectively).